Valine, leucine, and isoleucine metabolism in Homo sapiens
Subsystem of Recon 2, a genome-scale metabolic model of Homo sapiens, version 2.04. It holds 42 reactions and 37 genes.

1. isoleucine transaminase, EC 2.6.1.42
   2-Oxoglutarate + L-isoleucine <-> L-glutamate(1-) + 3-methyl-2-oxopentanoate  (cytosol)
   Genes: BCAT1
   Evidence: PMID 6933702, 9165094

2. leucine transaminase, EC 2.6.1.6
   2-Oxoglutarate + L-leucine <-> L-glutamate(1-) + 4-methyl-2-oxopentanoate  (cytosol)
   Genes: BCAT1
   Evidence: PMID 6933702, 9165094

3. RE1266, EC 1.13.11
   O2 + 4-methyl-2-oxopentanoate -> CO2 + beta-hydroxy-beta-methylbutyrate  (cytosol)
   Evidence: PMID 11027593

4. RE2292, EC 1.1.1, 1.1.1.345
   NAD+ + (R)-2-hydroxy-4-methylpentanoate <-> H+ + NADH + 4-methyl-2-oxopentanoate  (cytosol)
   Evidence: PMID 6434570, 6688766

5. valine transaminase, EC 2.6.1.42
   2-Oxoglutarate + L-valine <-> L-glutamate(1-) + 3-methyl-2-oxobutanoate  (cytosol)
   Genes: BCAT1
   Evidence: PMID 6933702, 9165094

6. Methylmalonyl-CoA decarboxylase, EC 4.1.1.9
   H+ + (S)-methylmalonyl-CoA(5-) -> CO2 + Propanoyl-CoA  (cytosol)
   Genes: MLYCD
   Evidence: PMID 12123667, 12955715

7. Methylmalonyl-CoA decarboxylase, peroxisomal, EC 4.1.1.9
   H+ + (S)-methylmalonyl-CoA(5-) -> CO2 + Propanoyl-CoA  (peroxisome)
   Genes: MLYCD
   Evidence: PMID 12123667, 12955715
   Note: JLR peroxisomal isoform - NCD

8. L-3-aminoisobutyrate transaminase, mitochondrial, EC 2.6.19.4
   2-methyl-3-oxopropanoate + L-glutamate(1-) <-> 2-Oxoglutarate + (S)-3-aminoisobutyric acid  (mitochondrion)
   Genes: (ABAT) or (ABAT)

9. isoleucine transaminase, mitochondrial, EC 2.6.1.42
   2-Oxoglutarate + L-isoleucine <-> L-glutamate(1-) + 3-methyl-2-oxopentanoate  (mitochondrion)
   Genes: BCAT2
   Evidence: PMID 6933702, 9165094

10. 2-oxoisovalerate dehydrogenase (acylating; 3-methyl-2-oxopentanoate), mitochondrial, EC 1.8.1.4
   CoA + NAD+ + 3-methyl-2-oxopentanoate -> CO2 + NADH + 2-methylbutanoyl-CoA(4-)  (mitochondrion)
   Genes: (DBT) and (BCKDHB and BCKDHA) and (DLD) or (DBT) and (DLD) and (BCKDHB and BCKDHA)
   Evidence: PMID 1429740, 2914958

11. acyl-CoA dehydrogenase (2-methylbutanoyl-CoA), mitochondrial, EC 1.3.99.12
   2-methylbutanoyl-CoA(4-) + FAD -> 2-methylcrotonoyl-CoA(4-) + FADH2  (mitochondrion)
   Genes: (ACADSB) or (ACADM)
   Evidence: PMID 11013134

12. 2-Methylprop-2-enoyl-CoA (2-Methylbut-2-enoyl-CoA), mitochondrial, EC 4.2.1.17
   H2O + 2-methylcrotonoyl-CoA(4-) <-> (2S,3S)-3-hydroxy-2-methylbutanoyl-CoA(4-)  (mitochondrion)
   Genes: (ECHS1) or (HADHA) and (HADHB)
   Evidence: PMID 9073515
   Note: MM. based on assigned short chain enoyl-CoA hydratase activity

13. 3-hydroxyacyl-CoA dehydrogenase (2-Methylacetoacetyl-CoA), mitochondrial, EC 1.1.1.35
   NAD+ + (2S,3S)-3-hydroxy-2-methylbutanoyl-CoA(4-) <-> H+ + NADH + 2-methylacetoacetyl-CoA(4-)  (mitochondrion)
   Genes: (HSD17B10) or (EHHADH) or (HADH)
   Evidence: PMID 12872843
   Note: MM. inborn deficiency enzyme causes accumulation of substrate 3-hydroxy-2-methylbutyric acid

14. acetyl-CoA C-acetyltransferase, mitochondrial, EC 2.3.1.9
   CoA + 2-methylacetoacetyl-CoA(4-) <-> Acetyl-CoA + Propanoyl-CoA  (mitochondrion)
   Genes: (ACAT1) or (HADHB) or (ACAA2)
   Evidence: PMID 676035
   Note: MM. 2-Methyl-3-acetoacetyl-CoA excreted into urine for patients with disease deficiency

15. Propionyl-CoA carboxylase, mitochondrial, EC 6.4.1.3
   Propanoyl-CoA + ATP + Bicarbonate -> H+ + ADP + phosphate + (S)-methylmalonyl-CoA(5-)  (mitochondrion)
   Genes: PCCB and PCCA
   Evidence: PMID 3460076, 8188292

16. Methylmalonyl-CoA decarboxylase, mitochondrial, EC 4.1.1.9
   H+ + (S)-methylmalonyl-CoA(5-) -> CO2 + Propanoyl-CoA  (mitochondrion)
   Genes: MLYCD
   Evidence: PMID 12123667, 12955715
   Note: JLR mitochondrial isoform - NCD

17. methylmalonyl-CoA epimerase/racemase, EC 5.1.99.1
   (R)-methylmalonyl-CoA(5-) <-> (S)-methylmalonyl-CoA(5-)  (mitochondrion)
   Genes: MCEE
   Evidence: PMID 11481338

18. (S)-Methylmalonyl-CoA hydrolase Propanoate metabolism EC:3.1.2.17
   H2O + (S)-methylmalonyl-CoA(5-) <-> H+ + CoA + Methylmalonate  (mitochondrion)
   Evidence: PMID 3071714, 6885824

19. (S)-Methylmalonate semialdehyde:NAD+ oxidoreductase Valine, leucine and isoleucine degradation EC:1.2.1.3
   H2O + NAD+ + 2-methyl-3-oxopropanoate <-> 2 H+ + NADH + Methylmalonate  (mitochondrion)
   Genes: ALDH3A2 or ALDH2 or ALDH1B1 or ALDH9A1 or ALDH7A1
   Evidence: PMID 10947204, 10989432, 1527093, 16683190, 8120000, 8155713, 8634152, 9787093

20. (S)-2-methylbutanoyl-CoA:acceptor 2,3-oxidoreductase Valine, leucine and isoleucine degradation EC:1.3.99.12
   2-methylbutanoyl-CoA(4-) + ubiquinone-10 <-> 2-methylcrotonoyl-CoA(4-) + Ubiquinol-10  (mitochondrion)
   Genes: (ACADM or ACADS) and ACADSB
   Evidence: PMID 6401712

21. RE2453, EC 6.4.1.4
   ATP + Bicarbonate + 2-methylcrotonoyl-CoA(4-) <-> H+ + ADP + phosphate + 2-methylglutaconyl-CoA  (mitochondrion)
   Genes: (MCCC1) or (MCCC2)
   Evidence: PMID 7059658

22. RE2454, EC 6.4.1.4
   H2O + 2-methylglutaconyl-CoA <-> H+ + CoA + 2-methylglutaconic acid  (mitochondrion)
   Genes: (MCCC1) or (MCCC2)
   Evidence: PMID 7059658

23. leucine transaminase, mitochondrial, EC 2.6.1.6
   2-Oxoglutarate + L-leucine <-> L-glutamate(1-) + 4-methyl-2-oxopentanoate  (mitochondrion)
   Genes: BCAT2
   Evidence: PMID 6933702, 9165094

24. 2-oxoisovalerate dehydrogenase (acylating; 4-methyl-2-oxopentaoate), mitochondrial, EC 1.8.1.4
   CoA + NAD+ + 4-methyl-2-oxopentanoate -> CO2 + NADH + Isovaleryl-CoA  (mitochondrion)
   Genes: (DBT) and (BCKDHB and BCKDHA) and (DLD) or (DBT) and (DLD) and (BCKDHB and BCKDHA)
   Evidence: PMID 1429740, 2914958

25. acyl-CoA dehydrogenase (isovaleryl-CoA), mitochondrial, EC 1.3.99.10
   FAD + Isovaleryl-CoA -> FADH2 + 3-methylbut-2-enoyl-CoA(4-)  (mitochondrion)
   Genes: IVD
   Evidence: PMID 9214289

26. methylcrotonoyl-CoA carboxylase, mitochondrial, EC 6.4.1.4
   ATP + Bicarbonate + 3-methylbut-2-enoyl-CoA(4-) <-> H+ + ADP + phosphate + trans-3-methylglutaconyl-CoA(5-)  (mitochondrion)
   Genes: MCCC1 and MCCC2
   Evidence: PMID 11181649, 11406611

27. methylglutaconyl-CoA hydratase (reversible), mitochondrial, EC 4.2.1.18
   H2O + trans-3-methylglutaconyl-CoA(5-) <-> Hydroxymethylglutaryl-CoA  (mitochondrion)
   Genes: AUH
   Evidence: PMID 12434311, 3082934

28. 3-Methylbutanoyl-CoA:(acceptor) 2,3-oxidoreductase Valine, leucine and isoleucine degradation EC:1.3.99.10
   Isovaleryl-CoA + ubiquinone-10 <-> 3-methylbut-2-enoyl-CoA(4-) + Ubiquinol-10  (mitochondrion)
   Genes: ACADM or IVD
   Evidence: PMID 3597357, 9214289

29. valine transaminase, mitochondiral, EC 2.6.1.42
   2-Oxoglutarate + L-valine <-> L-glutamate(1-) + 3-methyl-2-oxobutanoate  (mitochondrion)
   Genes: BCAT2
   Evidence: PMID 6933702, 9165094

30. 2-oxoisovalerate dehydrogenase (acylating; 3-methyl-2-oxobutanoate), mitochondrial, EC 1.8.1.4
   CoA + NAD+ + 3-methyl-2-oxobutanoate -> CO2 + NADH + isobutyryl-CoA(4-)  (mitochondrion)
   Genes: (DBT) and (BCKDHB and BCKDHA) and (DLD) or (DBT) and (DLD) and (BCKDHB and BCKDHA)
   Evidence: PMID 1429740, 2914958

31. acyl-CoA dehydrogenase (isobutyryl-CoA), mitochondrial, EC 1.3.99.12
   FAD + isobutyryl-CoA(4-) -> FADH2 + 2-Methylprop-2-enoyl-CoA  (mitochondrion)
   Genes: (ACADM) or (ACAD8)
   Evidence: PMID 11013134

32. 3-hydroxyacyl-CoA dehydratase (3-hydroxyisobutyryl-CoA) (mitochondria), EC 4.2.1.17
   H2O + 2-Methylprop-2-enoyl-CoA <-> (S)-3-Hydroxyisobutyryl-CoA  (mitochondrion)
   Genes: (ECHS1) or (HADHA) and (HADHB)
   Evidence: PMID 9073515
   Note: MM. based on assigned short chain enoyl-CoA hydratase activity

33. 3-hydroxyisobutyryl-CoA hydrolase, mitochondrial, EC 3.1.2.4
   H2O + (S)-3-Hydroxyisobutyryl-CoA -> H+ + CoA + 3-hydroxy-2-methylpropanoate  (mitochondrion)
   Evidence: PMID 8824301

34. 3-hydroxyisobutyrate dehydrogenase, mitochondrial, EC 1.1.1.31
   NAD+ + 3-hydroxy-2-methylpropanoate <-> H+ + NADH + 2-methyl-3-oxopropanoate  (mitochondrion)
   Genes: HIBADH
   Evidence: PMID 7527207

35. methylmalonate-semialdehyde dehydrogenase, EC 1.2.1.27
   CoA + NAD+ + 2-methyl-3-oxopropanoate -> CO2 + NADH + Propanoyl-CoA  (mitochondrion)
   Genes: ALDH6A1
   Evidence: PMID 10947204, 1527093
   Note: TV Also converts propanal to propanoyl-CoA

36. malonate-semialdehyde dehydrogenase (acetylating), mitochondrial, EC 1.2.1.18
   CoA + NAD+ + 2-methyl-3-oxopropanoate -> H+ + NADH + (R)-methylmalonyl-CoA(5-)  (mitochondrion)
   Evidence: PMID 1527093
   Note: MM. biochemical activity measured in rat, sequence similarity found in human

37. methylmalonyl-CoA mutase, EC 5.4.99.2
   (R)-methylmalonyl-CoA(5-) <-> Succinyl-CoA  (mitochondrion)
   Genes: MMUT
   Evidence: PMID 8990001

38. 3-oxoacid CoA-transferase, EC 2.8.3.5
   acetoacetate + Succinyl-CoA -> Acetoacetyl-CoA + Succinate  (mitochondrion)
   Genes: (OXCT1) or (OXCT2)
   Evidence: PMID 10964512, 11756565

39. (S)-3-Hydroxyisobutyryl-CoA hydro-lyase Valine, leucine and isoleucine degradation EC:4.2.1.17
   H2O + 2-Methylprop-2-enoyl-CoA -> 3-hydroxy-2-methylpropanoyl-CoA(4-)  (mitochondrion)
   Genes: HADHA and EHHADH and ECHS1
   Evidence: PMID 10671535, 12467702

40. 2-Methylpropanoyl-CoA:oxygen 2,3-oxidoreductase Valine, leucine and isoleucine degradation EC:1.3.99.2
   isobutyryl-CoA(4-) + ubiquinone-10 -> 2-Methylprop-2-enoyl-CoA + Ubiquinol-10  (mitochondrion)
   Genes: ACADS
   Evidence: PMID 12855692, 3597357, 6401712, 6874697

41. RE3326
   isobutyryl-CoA(4-) + dihydrolipoamide <-> CoA + S-(2-Methylpropanoyl)-dihydrolipoamide  (mitochondrion)
   Genes: BCKDHB
   Evidence: PMID 2699399, 9665099

42. 2-methylpropanoyl-CoA:enzyme N6-(dihydrolipoyl)lysine S-(2-methylpropanoyl)transferase Valine, leucine and isoleucine degradation EC:2.3.1.168
   CoA + S-(2-Methylpropanoyl)-dihydrolipoamide -> isobutyryl-CoA(4-) + dihydrolipoamide  (mitochondrion)
   Genes: DBT
   Evidence: PMID 10966480, 1429740, 1943690, 7963542